Text mining of the figure suggests these Homo sapiens genes: IL33, ST2, MT-CO2

Caption: The pathway through which IL-33 stimulates the proliferation signaling of CRC cells
Paper: IL-33 facilitates proliferation of colorectal cancer dependent on COX2/PGE2. Yongkui Li, et al. J Exp Clin Cancer Res. 2018;37:196. PMC6098640, F5
Pathway figure: The pathway through which IL-33 stimulates the proliferation signaling of CRC cells
